Bepridil
Cavia porcellus, Comparative Toxicogenomics Database, MeSH D015764

Bepridil results in decreased activity of protein:
- KCNH2 (PMID 14975710)

Effects on cell and tissue processes:
- Bepridil results in increased negative regulation of voltage-gated potassium channel activity involved in ventricular cardiac muscle cell action potential repolarization, in Heart (PMID 25822712)
